Reaction: (8Z,11Z,14Z,17Z)-eicosatetraenoyl-CoA (MNXM1104574) + H2O (WATER) = CoA (MNXM727276) + all-cis-8,11,14,17-icosatetraenoic acid (MNXM8573)
Mass and charge balanced.
Compounds:
- (8Z,11Z,14Z,17Z)-eicosatetraenoyl-CoA (MNXM1104574; chebi:74265), C41H62N7O17P3S, charge -4, SMILES CC/C=C\C/C=C\C/C=C\C/C=C\CCCCCCC(=O)SCCNC(=O)CCNC(=O)[C@H](O)C(C)(C)COP(=O)([O-])OP(=O)([O-])OC[C@H]1O[C@@H](N2C=NC3=C2N=CN=C3N)[C@H](O)[C@@H]1OP(=O)([O-])[O-]
- H2O (WATER; mnx:WATER), H2O, charge 0, SMILES [H]O[H]
- CoA (MNXM727276; chebi:57287), C21H32N7O16P3S, charge -4, SMILES CC(C)(COP(=O)([O-])OP(=O)([O-])OC[C@H]1O[C@@H](N2C=NC3=C2N=CN=C3N)[C@H](O)[C@@H]1OP(=O)([O-])[O-])[C@@H](O)C(=O)NCCC(=O)NCCS
- all-cis-8,11,14,17-icosatetraenoic acid (MNXM8573; chebi:71488), C20H32O2, charge 0, SMILES CC/C=C\C/C=C\C/C=C\C/C=C\CCCCCCC(=O)O

The same reaction in each source database:
- BiGG: Coenzyme A + H+ + Eicosatetranoic acid = H2O H2O + Eicosatetranoyl coenzyme A
- VMH: Water + eicosatetranoyl coenzyme A => h + Coenzyme A + eicosatetranoic acid

Names: Palmitoyl Coenzyme A Hydrolase

Source identifiers: BiGG HMR_0358, VMH HMR_0358
MetaNetX MNXR158323
